# GBA1-SCARB2 complex

Organism: Homo sapiens
Source: CORUM
Cell line: in vitro
Purification: surface plasmon resonance
Reference: PMID 25027712

Stability of the GBA1-SCARB2 complex is pH-dependent. In the late endosome/lysosome GBA1 disassociates with the drop in pH, and associates instead with saposin C, which appears to increase the activity of the enzyme. Experiments show that wild-type SCARB2 (LIMP-2) binds beta-GCase at pH 6.5, but not at pH 5.5. Histidine 150 of SCARB2 acts as a pH sensor.

Subunits (2):
- GBA1 (glucosylceramidase beta 1): Lysosomal acid glucosylceramidase
- SCARB2 (scavenger receptor class B member 2): Lysosome membrane protein 2

Synonyms: betaGCase-LIMP2 complex
Functions: ceramide biosynthetic process
